Possible Homo sapiens genes, matched automatically to the figure's text: TNF, CD4, KLF4, MAF, GPX4, APP

Caption: The TGP treatment: A TGP regulates the Wnt/β-catenin signaling pathway to treat IgAVN. Wnt/β functions in catenin signaling pathways involved in cell differentiation and proliferation, apoptosis, and migration. TGP can inhibit Wnt/β-catenin signaling pathway activation to ameliorate kidney damage. B TGP interferes with programmed cell death. By inducing apoptosis and autophagy, TGP can reduce inflammation as well as promote the repair and regeneration of kidney cells. TGP has a strong ability to resist oxidative stress and inhibit ferroptosis. TGP may reduce oxidative stress and cell death in the kidney by inhibiting the activity or expression of SLC7A11. C TGP regulates oxidative stress and inflammation. TGP can significantly increase SOD and CAT levels, reduce MDA content, its composition is PF, by promoting M1 to M2 polarization of macrophages and modulating KLF4 mitochondrial autophagy to suppress kidney inflammation. D The role of TGP in vascular repair. Through its anti-inflammatory and antioxidant effects, TGP promotes endothelial cell proliferation and migration, increases vascular smooth muscle cell calcium internal flow, condensed antiplatelet and antithrombotic effect, thereby playing a role in the vascular repair process. (This figure was created by MedPeer software)
Paper: Therapeutic effect of total glucosides of paeony on IgA vasculitis nephritis: progress and prospects. Zhifeng Wang, et al. Mol Biol Rep. 2024 Nov 25;52(1). PMC11588768, F2
Pathway figure: TGP treatment: A TGP regulates the Wnt/Beta-catenin signaling pathway to treat IgAVN
